Organism: Homo sapiens
Source: CollecTRI2
Regulator class: transcription cofactor
Content: signed links from curated resources and from text mining of abstracts (ExTRI2); counts in brackets are statements of an increase or a decrease

Activated targets (7):
- AR (androgen receptor): GOA; PMID 23566155
- CDCA5 (cell division cycle associated 5): ExTRI2; PMID 25257309
- CXCL8 (C-X-C motif chemokine ligand 8): ExTRI2; PMID 30397075
- IFNB1 (interferon beta 1): ExTRI2; PMID 32805409
- POLR2A (RNA polymerase II subunit A): ExTRI2; PMID 31216022
- TNF (tumor necrosis factor): ExTRI2; PMID 30397075
- VDR (vitamin D receptor): ExTRI2, TRRUST (2 up, 0 down); PMID 15225769, 12529369, 12840015

Targets with no sign in the literature, given a positive sign by the database's default rules (8):
- GADD45A (growth arrest and DNA damage inducible alpha): ExTRI2; PMID 30995481
- APC2 (APC regulator of Wnt signaling pathway 2): ExTRI2; PMID 25257309
- MMP9 (matrix metallopeptidase 9): ExTRI2; PMID 23766912
- SERPINE1 (serpin family E member 1): ExTRI2; PMID 23766912
- RARB (retinoic acid receptor beta): TRRUST; PMID 19934264
- HES1 (hes family bHLH transcription factor 1): TRRUST; PMID 15546612
- PRMT1 (protein arginine methyltransferase 1): ExTRI2; PMID 28733251
- PLAU (plasminogen activator, urokinase): ExTRI2; PMID 23766912

Regulator: SNW1 (SNW domain containing 1)
